Organism: Schizosaccharomyces pombe
Source: Gene Ontology annotations (PomBase)

Targets (1):
- rho1 (SPAC1F7.04), Rho family GTPase Rho1: target of guanyl-nucleotide exchange factor activity, genetic interaction, PMID 16324155; target of guanyl-nucleotide exchange factor activity, experiment, during or as part of regulation of ascospore wall (1->3)-beta-D-glucan biosynthetic process, PMID 19189958; target of guanyl-nucleotide exchange factor activity, experiment, during or as part of mitotic interphase, regulation of cell wall (1->3)-beta-D-glucan biosynthetic process, PMID 19189958

Protein: rgf2
Regulator gene: SPAC1006.06, RhoGEF for Rho1 Rgf2
